MNXR168027: cyclooctat-9-en-7-ol synthase

Reaction: geranylgeranyl diphosphate + H2O = diphosphate + cyclooctat-9-en-7-ol
Mass and charge balanced.
EC numbers: 4.2.3.146 (cyclooctat-9-en-7-ol synthase)

The same reaction in each source database:
- Rhea 41628: geranylgeranyl diphosphate + H2O = cyclooctat-9-en-7-ol + diphosphate
